Organism: Mus musculus
Source: PhosphoSitePlus disease-associated sites

Proteins with increased modification (1):
- Ywhaz (tyrosine 3-monooxygenase/tryptophan 5-monooxygenase activation protein, zeta polypeptide): S58-p increased; PMID 20813501

Proteins with decreased modification (1):
- Gabrb3 (GABRB3, gamma-aminobutyric acid type A receptor subunit beta 3): S433-p decreased; S432-p decreased; PMID 18184780

Proteins with changes both ways (1):
- Slc12a5 (solute carrier family 12, member 5): Y1109-p increased (phosphorylation of this site enhances lysozomal degradation of SLC12A5 (aka KCC2)); Y926-p increased (phosphorylation of this site enhances lysozomal degradation of SLC12A5 (aka KCC2)); S940-p decreased; PMID 20600929, 25733865

Disease: Status epilepticus
